Automatic matches of the figure's words to Homo sapiens gene names (unchecked): CDC5L, CDK18, CDKL3, ATR, CDK17, CDKL4, MAP2K1, CDK16, CDK11B, CDK9, CDK12, CIB1, CDK13, CDK20, CDK10, CDK2, CDK1, CDKL5, CDK11A, SLC39A1, CDK3, CDKL2, CDK19, CDK15, CDKL1, CDK6, CDK14, CDK8, CDK5, CDK4, CDK7, MYRF

Caption: Schematic representation of a proposed model for Cdc5-dependent regulation of Ndt80. In unperturbed meiosis (left), basal levels of Cdc5 would contribute to trigger the Ndt80 autoactivation loop that, once engaged, also induces CDC5 expression itself as a middle sporulation gene and other genes required for meiotic divisions (i.e., CLB1). In contrast, when synapsis or recombination is defective (i.e., zip1 mutant; right) the checkpoint sensors relay the signal to the Mek1 effector kinase, which, in turn, directly or indirectly, affects the two main regulatory branches of the checkpoint. Our results indicate that Cdc5 acts specifically on the Ndt80 branch. It is possible that when the checkpoint is triggered, Cdc5 function is inhibited to prevent activation of Ndt80, thus contributing to the meiotic cell cycle delay. Alternatively, Cdc5-independent inhibition of Ndt80 by the checkpoint is also plausible. See Discussion for additional details.
Paper: The budding yeast polo-like kinase Cdc5 regulates the Ndt80 branch of the meiotic recombination checkpoint pathway. Isabel Acosta, et al. Mol Biol Cell. 2011 Sep 15;22(18):3478-3490. PMC3172271, FIGURE 8:
Pathway figure: A proposed model for Cdc5-dependent regulation of Ndt80
